Organism: Homo sapiens

Regulation collected from pathway and interaction resources:
1. CTCF (Transcriptional repressor CTCF) regulates transcription of [this gene product] [PAZAR, ReMap, DoRothEA confidence B; PMID 20219941, 21795385]
2. AR (Androgen receptor) regulates transcription of [this gene product] [HTRIdb; PMID 20610535]
3. ESR2 (Estrogen receptor beta) regulates transcription of [this gene product] [PAZAR; PMID 21235772]
4. PPARA (Peroxisome proliferator-activated receptor alpha) induces transcription of [this gene product] [ExTRI, NTNU.Curated; PMID 22033933]
5. SMARCA4 (SWI/SNF-related matrix-associated actin-dependent regulator of chromatin subfamily A member 4) regulates transcription of [this gene product] [PAZAR; PMID 19505939]
6. TRIM28 (Transcription intermediary factor 1-beta) regulates transcription of [this gene product] [PAZAR; PMID 17542650]
7. ZNF263 (Zinc finger protein 263) regulates transcription of [this gene product] [PAZAR, ReMap, DoRothEA confidence B; PMID 19887448]
8. hsa-miR-133a-3p targets the mRNA of [this gene product] [miRTarBase; PMID 23395168, 23874225]
9. hsa-miR-133b targets the mRNA of [this gene product] [miRTarBase; PMID 23395168]
10. hsa-miR-326 targets the mRNA of [this gene product] [miRTarBase; PMID 33517886]
11. hsa-miR-330-5p targets the mRNA of [this gene product] [miRTarBase; PMID 33517886]
12. Binding partners, no direction known: RBBP4 [HINT, IntAct; PMID 30462309]; SMAD3 [HINT, InnateDB; PMID 19049980, 20661427]

Intercellular roles and location: intracellular

Target: PRDM16
Identifier: Q9HAZ2
Protein name: Histone-lysine N-methyltransferase PRDM16